Glu-plasminogens (cpd27161) in ModelSEED biochemistry

MetaCyc Glu-plasminogens

Consumed in:
- Glu-plasminogens <=> Peptides + Plasmins (rxn18142, EC 3.4.23.48)
- H2O + Glu-plasminogens <=> Plasmins + Peptides-holder (rxn43201, EC 3.4.23.48)